Curated chemical-gene interactions, Comparative Toxicogenomics Database
Organism: Oryctolagus cuniculus

Interactions in context:
- the compound inhibits the reaction [[cupric chloride co-treated with Homocysteine] results in increased expression of PDE5A protein] (PMID 18097500)

Compound: diphenyleneiodonium (MeSH C007517)
